KEGG pathway analysis showing the significantly regulated proteins in the protein processing in the endoplasmic reticulum pathway
Comparison of Proteomic Analysis of Cerebrospinal Fluid From Neurological Patients With and Without Amyotrophic Lateral Sclerosis. Eleonora Sabetta, et al. J Neurochem. 2026 Jun 26;170(6). PMC13307639, F4

KEGG pathway analysis showing the significantly regulated proteins in the protein processing in the endoplasmic reticulum pathway. The upregulated proteins are shown in red, and the downregulated proteins are in green

Possible Homo sapiens genes, matched automatically to the figure's text: CANX, MOGS, PDIA3, SEC13, SEC62, CALR, PRKCSH, MAN1A1, LMAN2, RRBP1, LMAN1, PREB, CKAP4, UGGT2, HYOU1, TRAM1, DERL2, BAG1, CRYAA, YOD1, ERO1A, PLAA, OS9, EDEM1, P4HB, UBE4B, VCP, BCAP31, ATXN3, RAD23A, SVIP, NGLY1, SSR1, UFD1, BAK1, ATF6B, ERN1, BCL2, TRAF2, CAPN1, NFE2L2, MBTPS1, WFS1, CASP12, ATF6, MARCHF6, UBE2G1, AMFR, STUB1, XBP1, ATF4, PRKN, HSPA1A, SELENOS, SYVN1, RBX1, SKP1, DDIT3
